Levocabastine H1-Antihistamine Action
Source: PathBank, through Pathway Commons. Organism: Homo sapiens.
The pairs below are inferred automatically from reactions and complexes. Any citations are for those, not for the pair itself.

Binary relations derived from the pathway's reactions:
- histamine affects HRH1 [PMID 2419744, 11238657, 12147327, 16354729, 18360087, 23333628].
- 1-phosphatidyl-1D-myo-inositol 4,5-bisphosphate is consumed under control of PLCB1 [PMID 11672421, 11752597, 15219998, 15343367, 17376402].
- 1-phosphatidyl-1D-myo-inositol 4,5-bisphosphate is used to produce 1D-myo-inositol 1,4,5-trisphosphate [PMID 7486687, 10579907, 11399424, 11672421, 11752597, 13678960 and 5 more]; 1,2-diacyl-sn-glycerol.
- PLCB1 controls production of 1D-myo-inositol 1,4,5-trisphosphate [PMID 1319997, 1328213, 1708307, 2558572, 3144974, 7683662 and 35 more]; 1,2-diacyl-sn-glycerol [PMID 1333955, 1374290, 1376928, 1599430, 1644792, 1705565 and 20 more].
- ITPR1 controls transport of the chemical calcium(2+) [PMID 1693919, 11413485, 12471263, 15545263, 16920709, 17429043 and 5 more].
- Found in complexes with one another: GNAQ, GNB1, GNG2, HRH1 [PMID 7972043, 9238069, 10518015, 15004227, 15782186, 16099817 and 3 more].
- GNAQ interacts with PLCB1 [PMID 11753430, 12193606, 16754659].
- NFKB1 interacts with PRKCB.

Genes (8): GNAQ, GNB1, GNG2, HRH1, ITPR1, NFKB1, PLCB1, PRKCB
Small molecules (5): 1,2-diacyl-sn-glycerol; 1-phosphatidyl-1D-myo-inositol 4,5-bisphosphate; 1D-myo-inositol 1,4,5-trisphosphate; calcium(2+); histamine